pathway_1980143 (SBML model, repository luiz-ladeira/reactome_to_celldesigner_converter) (part 2 of 2)

Organism: Homo sapiens
Publication: PMID 8313469, PMID 9590294, PMID 12391150, PMID 18628966, PMID 18077452, PMID 18237417, PMID 16284625, PMID 11006133, PMID 11226752, PMID 19726682, PMID 20972443, PMID 12050117, PMID 20418862, PMID 11740940, PMID 9244301, PMID 8687460, PMID 10206645, PMID 9315665, PMID 9462510, PMID 17003037, PMID 17028573, PMID 9620803, PMID 10713164, PMID 8001118, PMID 11461910, PMID 12354787, PMID 15965470, PMID 17114293, PMID 9819428, PMID 15546612, PMID 18094723, PMID 16256737, PMID 15652348, PMID 19524514, PMID 19567869, PMID 15574878, PMID 10882063, PMID 8649374, PMID 7566092, PMID 9694793, PMID 18043734, PMID 15824097, PMID 10964718, PMID 16530044, PMID 15107403, PMID 10879540, PMID 11044625, PMID 12530964, PMID 14980219, PMID 14567914, PMID 18296446, PMID 11585921, PMID 18374649
Annotated as: GO:0007219, Reactome R-HSA-1980143

[Complex:species_4396374] Invalid miriam uri: https://www.ensembl.org//id/ENSG00000136997 [GenericProtein:species_1604444] Invalid miriam uri: https://www.ebi.ac.uk/ols/ontologies/mod/terms?obo_id=MOD:00046 [Complex:species_4396384] Invalid miriam uri: https://www.ensembl.org//id/ENSG00000164683 [Complex:species_4396384] Invalid miriam uri: https://www.ensembl.org//id/ENSG00000163909 [Complex:species_4396384] Invalid miriam uri: https://www.ensembl.org//id/ENSG00000135547 [Gene:species_2127254] Invalid miriam uri: https://www.ensembl.org//id/ENSG00000136997 [Complex:species_4396377] Invalid miriam uri: https://www.ensembl.org//id/ENSG00000197921 [Gene:species_2197557] Invalid miriam uri: https://www.ensembl.org//id/ENSG00000197921 [Complex:species_4396360] Invalid miriam uri: https://www.ensembl.org//id/ENSG00000164683 [Complex:species_4396360] Invalid miriam uri: https://www.ensembl.org//id/ENSG00000163909 [Complex:species_4396360] Invalid miriam uri: https://www.ensembl.org//id/ENSG00000135547 [Complex:species_4396364] Invalid miriam uri: https://www.ensembl.org//id/ENSG00000114315 [Gene:species_2197548] Invalid miriam uri: https://www.ensembl.org//id/ENSG00000114315

- MIB_slash_NEURL: symbol s_id_layout_1307; complex; in cytosol; initial 0; UniProt A8MQ27 NEURL1B; UniProt Q86YT6 MIB1; UniProt O76050 NEURL1; Reactome R-HSA-1911464; UniProt Q96AX9 MIB2. Name: MIB/NEURL [cytosol] Reactome_ID: R-HSA-1911464
- JAG1: symbol s_id_layout_912; protein; in cytosol; initial 0; Reactome R-HSA-157098; Reactome R-RNO-157098; Reactome R-CFA-157098; Reactome R-SSC-157098; Reactome R-DRE-157098; UniProt P78504 JAG1; Reactome R-MMU-206002; Reactome R-BTA-157098. Name: JAG1 [plasma membrane] Reactome_ID: R-HSA-157098, R-RNO-157098, R-CFA-157098, R-SSC-157098, R-DRE-157098, R-MMU-206002, R-BTA-157098, R-GGA-157098
- RBPJ:NCOR_space_corepressor_space_complex: symbol s_id_layout_34; complex; in nucleoplasm; initial 0; UniProt Q9UQL6 HDAC5; UniProt Q96DB2 HDAC11; Reactome R-SSC-350052; UniProt O60907 TBL1X; UniProt Q8WUI4 HDAC7; UniProt O75376 NCOR1; Reactome R-GGA-350052; Reactome R-XTR-350052. Name: RBPJ:NCOR corepressor complex [nucleoplasm] Reactome_ID: R-SSC-350052, R-GGA-350052, R-XTR-350052, R-HSA-350052, R-CFA-350052, R-BTA-350052, R-DME-350052, R-RNO-350052, R-MMU-350052
- NOTCH1_space_Coactivator_space_Complex:MYC_space_Gene: symbol s_id_layout_2850; complex; in nucleoplasm; initial 0; UniProt P46531 NOTCH1; UniProt Q06330 RBPJ; UniProt Q92585 MAML1; UniProt Q92793 CREBBP; UniProt Q92831 KAT2B; UniProt Q92830 KAT2A; UniProt Q96JK9 MAML3; UniProt Q13495 MAMLD1. Name: NOTCH1 Coactivator Complex:MYC Gene [nucleoplasm] Reactome_ID: R-HSA-4396374 Pubmed_ID: 17114293
- Ub [nucleoplasm]: symbol s_id_layout_30; complex; initial 0; Reactome R-SSC-68524; Reactome R-CFA-68524; Reactome R-BTA-68524; Reactome R-XTR-68524; Reactome R-CEL-68524; Reactome R-DME-68524; Reactome R-MMU-68524; Reactome R-DRE-68524. Name: Ub [nucleoplasm] Reactome_ID: R-SSC-68524, R-CFA-68524, R-BTA-68524, R-XTR-68524, R-CEL-68524, R-DME-68524, R-MMU-68524, R-DRE-68524, R-PFA-68524, R-HSA-68524, R-RNO-68524, R-SCE-939844, R-DDI-68524, R-SPO-939844, R-GGA-68524
- NCOR:HDAC:TBL1: symbol s_id_layout_35; complex; in nucleoplasm; initial 0; UniProt O15379 HDAC3; UniProt Q9UQL6 HDAC5; UniProt Q9Y618 NCOR2; UniProt Q96DB2 HDAC11; UniProt Q9BY41 HDAC8; Reactome R-HSA-1911465; UniProt Q9UKV0 HDAC9; UniProt O60907 TBL1X. Name: NCOR:HDAC:TBL1 [nucleoplasm] Reactome_ID: R-HSA-1911465
- NOTCH1_space_Coactivator_space_Complex:HES5_space_Gene: symbol s_id_layout_2870; complex; in nucleoplasm; initial 0; UniProt P46531 NOTCH1; UniProt Q06330 RBPJ; UniProt Q92585 MAML1; UniProt Q92793 CREBBP; UniProt Q92831 KAT2B; UniProt Q92830 KAT2A; UniProt Q96JK9 MAML3; UniProt Q13495 MAMLD1. Name: NOTCH1 Coactivator Complex:HES5 Gene [nucleoplasm] Reactome_ID: R-HSA-4396377 Pubmed_ID: 20972443
- HES1_space_gene: symbol s_id_layout_2751; gene; in nucleoplasm; initial 0; Reactome R-HSA-2197548. Name: HES1 gene [nucleoplasm] Reactome_ID: R-HSA-2197548
- CREBBP: symbol s_id_layout_2587; protein; in nucleoplasm; initial 0; Reactome R-DME-193545; Reactome R-MMU-193545; Reactome R-GGA-193545; Reactome R-BTA-193545; Reactome R-RNO-193545; Reactome R-CEL-193545; UniProt Q92793 CREBBP; Reactome R-SSC-193545. Name: CREBBP [nucleoplasm] Reactome_ID: R-DME-193545, R-MMU-193545, R-GGA-193545, R-BTA-193545, R-RNO-193545, R-CEL-193545, R-SSC-193545, R-HSA-193545, R-CFA-193545, R-XTR-193545
- ADP: symbol s_id_layout_2588; simple molecule; in nucleoplasm; initial 0; CHEBI:456216; Reactome R-ALL-113582. Name: ADP [nucleoplasm] Reactome_ID: R-ALL-113582
- Ub_minus_DLL_slash_JAG:NOTCH1_space_fragment: symbol s_id_layout_279; complex; in cytosol; initial 0; UniProt P62987 UBA52; UniProt P46531 NOTCH1; Reactome R-HSA-1911540; UniProt Q9Y219 JAG2; UniProt P62979 RPS27A; UniProt P0CG48 UBC; UniProt O00548 DLL1; UniProt P0CG47 UBB. Name: Ub-DLL/JAG:NOTCH1 fragment [plasma membrane] Reactome_ID: R-HSA-1911540
- DNER:NOTCH1:DTX: symbol s_id_layout_1169; complex; in cytosol; initial 0; UniProt P46531 NOTCH1; Reactome R-HSA-1911551; UniProt Q86Y01 DTX1; UniProt Q86UW9 DTX2; UniProt Q8NFT8 DNER; UniProt Q9Y2E6 DTX4. Name: DNER:NOTCH1:DTX [plasma membrane] Reactome_ID: R-HSA-1911551
- DLL1:NOTCH1: symbol s_id_layout_1074; complex; in cytosol; initial 0; UniProt P46531 NOTCH1; Reactome R-HSA-1911557; UniProt O00548 DLL1. Name: DLL1:NOTCH1 [plasma membrane] Reactome_ID: R-HSA-1911557
- NOTCH1_space_Coactivator_space_Complex:HES1_space_Gene: symbol s_id_layout_2794; complex; in nucleoplasm; initial 0; UniProt P46531 NOTCH1; UniProt Q06330 RBPJ; UniProt Q92585 MAML1; UniProt Q92793 CREBBP; UniProt Q92831 KAT2B; UniProt Q92830 KAT2A; UniProt Q96JK9 MAML3; UniProt Q13495 MAMLD1. Name: NOTCH1 Coactivator Complex:HES1 Gene [nucleoplasm] Reactome_ID: R-HSA-4396364 Pubmed_ID: 7566092
- Ub_minus_NOTCH1:DTX:ARRB: symbol s_id_layout_1633; complex; in cytosol; initial 0; UniProt P62987 UBA52; UniProt P32121 ARRB2; UniProt P46531 NOTCH1; UniProt Q86Y01 DTX1; UniProt P62979 RPS27A; UniProt P49407 ARRB1; UniProt P0CG48 UBC; UniProt Q86UW9 DTX2. Name: Ub-NOTCH1:DTX:ARRB [plasma membrane] Reactome_ID: R-HSA-1911542
- HES1:TLE: symbol s_id_layout_1351; complex; in nucleoplasm; initial 0; UniProt Q04726 TLE3; UniProt Q04725 TLE2; UniProt Q14469 HES1; Reactome R-HSA-1911448; UniProt Q04727 TLE4; UniProt Q04724 TLE1. Name: HES1:TLE [nucleoplasm] Reactome_ID: R-HSA-1911448
- DLL1: symbol s_id_layout_1073; protein; in cytosol; initial 0; UniProt O00548 DLL1; Reactome R-HSA-157089. Name: DLL1 [plasma membrane] Reactome_ID: R-HSA-157089
- NOTCH1(1721_minus_1753): symbol s_id_layout_1786; protein; in cytosol; initial 0; UniProt P46531 NOTCH1; Reactome R-HSA-157656. Name: NOTCH1(1721-1753) [plasma membrane] Reactome_ID: R-HSA-157656
- NICD1 [cytosol]: symbol s_id_layout_18; protein; initial 0; UniProt P46531 NOTCH1; Reactome R-HSA-157634. Name: NICD1 [cytosol] Reactome_ID: R-HSA-157634
- DLL4: symbol s_id_layout_895; protein; in cytosol; initial 0; Reactome R-DME-158437; Reactome R-DRE-158437; Reactome R-BTA-158437; Reactome R-GGA-158437; Reactome R-CFA-158437; Reactome R-HSA-158437; Reactome R-RNO-158437; UniProt Q9NR61 DLL4. Name: DLL4 [plasma membrane] Reactome_ID: R-DME-158437, R-DRE-158437, R-BTA-158437, R-GGA-158437, R-CFA-158437, R-HSA-158437, R-RNO-158437, R-MMU-158437, R-SSC-158437
- DLL_slash_JAG: symbol s_id_layout_1191; complex; in cytosol; initial 0; UniProt Q9Y219 JAG2; Reactome R-HSA-157643; UniProt O00548 DLL1; UniProt P78504 JAG1; UniProt Q9NR61 DLL4. Name: DLL/JAG [plasma membrane] Reactome_ID: R-HSA-157643
- NBEA [cytosol]: symbol s_id_layout_2981; protein; initial 0; Reactome R-HSA-9667627; UniProt Q8NFP9 NBEA. Name: NBEA [cytosol] Reactome_ID: R-HSA-9667627
- HEY_space_Genes: symbol s_id_layout_2767; complex; in nucleoplasm; initial 0; Reactome R-HSA-4396360. Name: HEY Genes [nucleoplasm] Reactome_ID: R-HSA-4396360
- MAML: symbol s_id_layout_38; complex; in nucleoplasm; initial 0; Reactome R-GGA-212357; Reactome R-XTR-212357; Reactome R-DME-212357; Reactome R-CEL-212357; Reactome R-MMU-212357; UniProt Q92585 MAML1; Reactome R-CFA-212357; Reactome R-HSA-212357. Name: MAML [nucleoplasm] Reactome_ID: R-GGA-212357, R-XTR-212357, R-DME-212357, R-CEL-212357, R-MMU-212357, R-CFA-212357, R-HSA-212357, R-SSC-212357, R-RNO-212357, R-BTA-212357
- NOTCH1:DTX:ARRB: symbol s_id_layout_1131; complex; in cytosol; initial 0; UniProt P32121 ARRB2; UniProt P46531 NOTCH1; UniProt Q86Y01 DTX1; UniProt P49407 ARRB1; UniProt Q86UW9 DTX2; Reactome R-HSA-1911487; UniProt Q9Y2E6 DTX4. Name: NOTCH1:DTX:ARRB [plasma membrane] Reactome_ID: R-HSA-1911487
- NEXT1: symbol s_id_layout_13; protein; in cytosol; initial 0; UniProt P46531 NOTCH1; Reactome R-HSA-157200. Name: NEXT1 [plasma membrane] Reactome_ID: R-HSA-157200
- HES5: symbol s_id_layout_1457; protein; in nucleoplasm; initial 0; UniProt Q5TA89 HES5; Reactome R-HSA-1606739. Name: HES5 [nucleoplasm] Reactome_ID: R-HSA-1606739
- CNTN1: symbol s_id_layout_459; protein; in cytosol; initial 0; UniProt Q12860 CNTN1; Reactome R-HSA-373622. Name: CNTN1 [plasma membrane] Reactome_ID: R-HSA-373622
- NOTCH1:DLK1: symbol s_id_layout_1093; complex; in cytosol; initial 0; UniProt P46531 NOTCH1; Reactome R-HSA-1911561; UniProt P80370 DLK1. Name: NOTCH1:DLK1 [plasma membrane] Reactome_ID: R-HSA-1911561

Reactions
1. NOTCH1 binds JAG1: JAG1 + NOTCH1 => JAG1:NOTCH1
   Reactome R-HSA-1980042, PMID 9462510, PMID 19524514
2. Cleavage of DNER:NOTCH1 complex releases NICD1: DNER:NOTCH1:DTX => NICD1:DTX
   stimulator: gamma_minus_secretase_space_complex
   Reactome R-HSA-1980112, PMID 15965470
3. NOTCH1 binds JAG2: JAG2 + NOTCH1 => JAG2:NOTCH1
   Reactome R-HSA-1980044, PMID 9315665, PMID 11006133
4. NOTCH1 Coactivator Complex binds MYC promoter: NOTCH1_space_Coactivator_space_Complex + MYC_space_gene => NOTCH1_space_Coactivator_space_Complex:MYC_space_Gene
   Reactome R-HSA-4396371, PMID 17114293
5. NICD1 traffics to nucleus: NICD1 [cytosol] => NICD1 [nucleoplasm]
   Reactome R-HSA-157926, PMID 9651681, PMID 9604939
6. DTX recruits beta-arrestin (ARRB) to NOTCH: ARRB + NOTCH1:DTX => NOTCH1:DTX:ARRB
   Reactome R-HSA-1980123, PMID 16284625, PMID 22162134
7. HES1 binds TLE: TLE + HES1 => HES1:TLE
   Reactome R-HSA-1912359, PMID 8649374, PMID 8687460, PMID 8001118
8. Ubiquitination of DLL/JAG ligands upon binding to NOTCH1: Ub [cytosol] + DLL_slash_JAG:NOTCH1 => Ub_minus_DLL_slash_JAG:NOTCH1
   catalyst: MIB_slash_NEURL
   GO:0004842, Reactome R-HSA-1980074, EC 6.3.2.19, PMID 17003037, PMID 12530964, PMID 15829515, PMID 16093323, PMID 18077452, PMID 11740940
9. NOTCH1 stimulates MYC transcription: MYC_space_gene => MYC
   stimulator: NOTCH1_space_Coactivator_space_Complex:MYC_space_Gene
   Reactome R-HSA-1980067, PMID 17114293
10. NEXT1 is cleaved to produce NICD1: NEXT1 => NOTCH1(1721_minus_1753) + NICD1 [cytosol]
   catalyst: gamma_minus_secretase_space_complex
   EC 3.4.23.20, EC 3.4.23.32, EC 3.4.23.43, EC 3.4.23.34, Reactome R-HSA-157353, EC 3.4.23.35, EC 3.4.23.25, EC 3.4.23.36, PMID 12209127, PMID 9620803, PMID 10879540, PMID 19151708, PMID 10206645
11. Ubiquitination of NOTCH1 by ITCH in the absence of ligand: NOTCH1:NUMB:ITCH + Ub [cytosol] => Ub_minus_NOTCH1:NUMB:ITCH
   catalyst: NOTCH1:NUMB:ITCH
   GO:0004842, Reactome R-HSA-1912386, EC 6.3.2.19, PMID 19567869, PMID 18628966
12. NICD1 binds HIF1A: HIF1A + NICD1 [nucleoplasm] => NICD1:HIF1A
   Reactome R-HSA-1912396, PMID 16256737
13. NOTCH1 Coactivator Complex binds promoters of HEY genes: NOTCH1_space_Coactivator_space_Complex + HEY_space_Genes => NOTCH1_space_Coactivator_space_Complex:HEY_space_Genes
   Reactome R-HSA-4396382, PMID 20972443, PMID 10964718
14. NBEA translocates to the nucleus: NBEA [cytosol] => NBEA [nucleoplasm]
   Reactome R-HSA-9667638, PMID 26999814
15. NICD1 in complex with RBPJ (CSL) recruits MAML: CREBBP + NICD1:RBPJ:SNW1 + MAML + PCAF + EP300 => NOTCH1_space_Coactivator_space_Complex
   Reactome R-HSA-1912394, PMID 12391150, PMID 12050117, PMID 16530044
16. Cleavage of CNTN1:NOTCH1 complex releases NICD1: CNTN1:NOTCH1:DTX => NICD1:DTX
   stimulator: gamma_minus_secretase_space_complex
   Reactome R-HSA-1980109, PMID 14567914
17. NOTCH1 Coactivator Complex binds HES5 promoter: NOTCH1_space_Coactivator_space_Complex + HES5_space_gene => NOTCH1_space_Coactivator_space_Complex:HES5_space_Gene
   Reactome R-HSA-4396379, PMID 20972443
18. NICD1 displaces co-repressor complex from RBPJ (CSL): RBPJ:NCOR_space_corepressor_space_complex + NICD1 [nucleoplasm] => NICD1:RBPJ:SNW1 + NCOR:HDAC:TBL1
   Reactome R-HSA-1912388, PMID 7588063, PMID 14980219, PMID 9694793, PMID 10713164, PMID 18374649
19. NOTCH1 Coactivator Complex binds HES1 promoter: NOTCH1_space_Coactivator_space_Complex + HES1_space_gene => NOTCH1_space_Coactivator_space_Complex:HES1_space_Gene
   Reactome R-HSA-4396347, PMID 7566092
20. NICD1 is phosphorylated by CDK8: NOTCH1_space_Coactivator_space_Complex:CDK8:CCNC + ATP => RBPJ:SNW1 + CREBBP + p_minus_NICD1 + MAML + PCAF + ADP + EP300 + CDK8:CCNC
   catalyst: NOTCH1_space_Coactivator_space_Complex:CDK8:CCNC
   EC 2.7.11.22, Reactome R-HSA-1912391, GO:0004693, PMID 15546612
21. NOTCH1 binds DLL4: DLL4 + NOTCH1_slash_Fringe_minus_modified_space_NOTCH1 => DLL4:NOTCH1
   Reactome R-HSA-1980041, PMID 18824585, PMID 18824583, PMID 19524514
22. DTX binds NOTCH1: DTX + NOTCH1 => NOTCH1:DTX
   Reactome R-HSA-1980122, PMID 9590294, PMID 11226752, PMID 19000840
23. ARRB mediates NOTCH1 ubiquitination: NOTCH1:DTX:ARRB + Ub [cytosol] => Ub_minus_NOTCH1:DTX:ARRB
   catalyst: Ubiquitin_space_ligase
   Reactome R-HSA-1980118, GO:0004842, EC 6.3.2.19, PMID 16284625
24. Complex of NOTCH1 with its ligand is cleaved to produce NEXT1: Ub_minus_DLL_slash_JAG:NOTCH1 => Ub_minus_DLL_slash_JAG:NOTCH1_space_fragment + NEXT1
   catalyst: ADAM10_slash_17:Zn2_plus_
   Reactome R-HSA-157632, GO:0008237, PMID 10882063, PMID 17401372, PMID 9244301, PMID 19726682, PMID 12354787
25. NOTCH1 binds DLL1: DLL1 + NOTCH1_slash_Fringe_minus_modified_space_NOTCH1 => DLL1:NOTCH1
   Reactome R-HSA-1980039, PMID 9819428, PMID 18296446, PMID 15574878
26. NOTCH1 stimulates HES1 transcription: HES1_space_gene => HES1
   stimulator: NOTCH1_space_Coactivator_space_Complex:HES1_space_Gene
   Reactome R-HSA-1980047, PMID 7566092
27. Ubiquitination of NICD1 by FBWX7: Ub [nucleoplasm] + p_minus_NICD1:FBXW7:SKP1:CUL1:RBX1 => FBXW7:SKP1:CUL1:RBX1 + Ub_minus_p_minus_NICD1
   catalyst: p_minus_NICD1:FBXW7:SKP1:CUL1:RBX1
   GO:0004842, Reactome R-HSA-1852623, EC 6.3.2.19, PMID 15546612, PMID 18094723, PMID 11585921, PMID 11461910
28. NOTCH1 associates with negative regulators NUMB and ITCH: ITCH + NUMB + NOTCH1 => NOTCH1:NUMB:ITCH
   Reactome R-HSA-1980128, PMID 8313469, PMID 19567869
29. ITCH ubiquitinates DTX: Ub [cytosol] + DTX:ITCH => Ub_minus_DTX:ITCH
   catalyst: DTX:ITCH
   GO:0004842, EC 6.3.2.19, Reactome R-HSA-1912357, PMID 17028573
30. Contactin-1 (CNTN1) binds NOTCH1: NOTCH1:DTX + CNTN1 => CNTN1:NOTCH1:DTX
   Reactome R-HSA-373706, PMID 14567914
31. ITCH binds DTX: DTX + ITCH => DTX:ITCH
   Reactome R-HSA-1980125, PMID 17028573
32. NOTCH1 binds DNER: DNER + NOTCH1:DTX => DNER:NOTCH1:DTX
   Reactome R-HSA-1912398, PMID 15965470
33. NOTCH1 stimulates HES5 transcription: HES5_space_gene => HES5
   stimulator: NOTCH1_space_Coactivator_space_Complex:HES5_space_Gene
   Reactome R-HSA-1980078, PMID 20972443
34. Phosphorylated NICD1 binds FBXW7: FBXW7:SKP1:CUL1:RBX1 + p_minus_NICD1 => p_minus_NICD1:FBXW7:SKP1:CUL1:RBX1
   Reactome R-HSA-1912385, PMID 15546612, PMID 18094723, PMID 11585921, PMID 11461910
35. NOTCH1 stimulates HEY transcription: HEY_space_Genes => HEY
   stimulator: NOTCH1_space_Coactivator_space_Complex:HEY_space_Genes
   Reactome R-HSA-1980065, PMID 11044625, PMID 20972443, PMID 10964718, PMID 15107403
36. NOTCH1 binds DLL/JAG ligand in cis: DLL_slash_JAG + NOTCH1 => NOTCH1:DLL_slash_JAG
   Reactome R-HSA-1980138, PMID 18660822, PMID 20418862
37. MAML in complex with NICD1 recruits CDK8: NOTCH1_space_Coactivator_space_Complex + CDK8:CCNC => NOTCH1_space_Coactivator_space_Complex:CDK8:CCNC
   Reactome R-HSA-1912393, PMID 15546612
38. NOTCH1 binds DLK1: DLK1 + NOTCH1 => NOTCH1:DLK1
   Reactome R-HSA-1980130, PMID 18700817, PMID 18237417, PMID 15652348
39. NBEA binds NICD1: NBEA [nucleoplasm] + NICD1 [nucleoplasm] => NICD1:NBEA
   Reactome R-HSA-9667657, PMID 28620760, PMID 22608692, PMID 21505516, PMID 23153818, PMID 26999814, PMID 19799767